Left side:
- a short-chain fatty acyl-CoA [short chain fatty acyl-CoA(4−)]: CHEBI:137040; formula C22H31N7O17P3SR, charge -4; SMILES *C(=O)SCCNC(=O)CCNC(=O)[C@H](O)C(C)(C)COP(=O)([O-])OP(=O)([O-])OC[C@H]1O[C@@H](n2cnc3c(N)ncnc32)[C@H](O)[C@@H]1OP(=O)([O-])[O-]
- acetyl-CoA [acetyl-CoA(4−)]: CHEBI:57288; formula C23H34N7O17P3S, charge -4; SMILES CC(=O)SCCNC(=O)CCNC(=O)[C@H](O)C(C)(C)COP(=O)([O-])OP(=O)([O-])OC[C@H]1O[C@@H](n2cnc3c(N)ncnc32)[C@H](O)[C@@H]1OP(=O)([O-])[O-]
Right side:
- a short-chain 3-oxoacyl-CoA [short-chain 3-oxoacyl-CoA(4−)]: CHEBI:229605; formula C24H33N7O18P3SR, charge -4; SMILES *C(=O)CC(=O)SCCNC(=O)CCNC(=O)[C@H](O)C(C)(C)COP(=O)([O-])OP(=O)([O-])OC[C@H]1O[C@@H](n2cnc3c(N)ncnc32)[C@H](O)[C@@H]1OP(=O)([O-])[O-]
- CoA [coenzyme A(4−)]: CHEBI:57287; formula C21H32N7O16P3S, charge -4; SMILES CC(C)(COP(=O)([O-])OP(=O)([O-])OC[C@H]1O[C@@H](n2cnc3c(N)ncnc32)[C@H](O)[C@@H]1OP(=O)([O-])[O-])[C@@H](O)C(=O)NCCC(=O)NCCS
Reaction SMILES (left to right): *C(=O)SCCNC(=O)CCNC(=O)[C@H](O)C(C)(C)COP(=O)([O-])OP(=O)([O-])OC[C@H]1O[C@@H](N2C=NC3=C2N=CN=C3N)[C@H](O)[C@@H]1OP(=O)([O-])[O-].CC(=O)SCCNC(=O)CCNC(=O)[C@H](O)C(C)(C)COP(=O)([O-])OP(=O)([O-])OC[C@H]1O[C@@H](N2C=NC3=C2N=CN=C3N)[C@H](O)[C@@H]1OP(=O)([O-])[O-]>>*C(=O)CC(=O)SCCNC(=O)CCNC(=O)[C@H](O)C(C)(C)COP(=O)([O-])OP(=O)([O-])OC[C@H]1O[C@@H](N2C=NC3=C2N=CN=C3N)[C@H](O)[C@@H]1OP(=O)([O-])[O-].CC(C)(COP(=O)([O-])OP(=O)([O-])OC[C@H]1O[C@@H](N2C=NC3=C2N=CN=C3N)[C@H](O)[C@@H]1OP(=O)([O-])[O-])[C@@H](O)C(=O)NCCC(=O)NCCS
Status: approved, chemically balanced.

These participants make up RHEA:78907: a short-chain fatty acyl-CoA + acetyl-CoA = a short-chain 3-oxoacyl-CoA + CoA
Gene Ontology function: GO:0003988 acetyl-CoA C-acyltransferase activity
Comment: Parent reaction
Specific form of: an acyl-CoA + acetyl-CoA = a 3-oxoacyl-CoA + CoA (RHEA:21564)
General form of 1 reaction(s):
- 2 acetyl-CoA = acetoacetyl-CoA + CoA (RHEA:21036)
